(-)-heliannuol A (cpd28802) in ModelSEED biochemistry

formula C15H22O3, charge 0, mass 250.337

Synonyms: 2,2,6,9-tetramethyl-3,4,5,6-tetrahydro-2H-1-benzoxocine-3,8-diol; 7R,11-heliannane-5-10S-diol

Formed in:
- (-)-curcuhydroquinone <=> (-)-heliannuol A (rxn28451)
Consumed in:
- (-)-heliannuol A <=> (2S,5R)-2-(2-hydroxypropan-2-yl)-5,9-dimethyl-1-oxaspiro[5.5]undec-8-ene-7,10-dione (rxn28452)